A KEGG ortholog group

Functional classification:
  KEGG Orthology (KO) > Brite Hierarchies > Protein families: metabolism > Peptidases and inhibitors
  Enzymes > 3. Hydrolases > 3.4  Acting on peptide bonds (peptidases) > 3.4.11  Aminopeptidases > 3.4.11.26  this ortholog
  Peptidases and inhibitors > Metallo peptidases > Family M24

The ortholog described above: intermediate cleaving peptidase 55
KEGG ortholog K18573
Symbol: ICP55
EC: 3.4.11.26

Genes in model organisms:
  Saccharomyces cerevisiae (budding yeast): ICP55
  Schizosaccharomyces pombe (fission yeast): icp55

Cross-references:
  COG: COG0006

References:
  Naamati A et al. Dual targeting of Nfs1 and discovery of its novel processing enzyme, Icp55. J Biol Chem 284:30200-8 (2009) PMID:19720832
